Sarpagine (cpd06134) in ModelSEED biochemistry

formula C19H22N2O2, charge 0, mass 310.0; SMILES C/C=C1/CN2[C@H]3C[C@H]1[C@@H](CO)[C@@H]2Cc1c3[nH]c2ccc(O)cc12; InChIKey VTVQHYQGTTVKDE-QDHOPYFXSA-N

KEGG C09239; MetaCyc CPD-4243

Formed in:
- NADPH + O2 + 2 H+ + Sarpagan-17-ol => H2O + NADP + Sarpagine (rxn04061, EC 1.14.13.91)
- O2 + 2 H+ + Sarpagan-17-ol + NADH-P-OR-NOP <=> H2O + Sarpagine + NAD-P-OR-NOP (rxn17103, EC 1.14.13.91)
- NADH + O2 + 2 H+ + Sarpagan-17-ol => H2O + NAD + Sarpagine (rxn35623, EC 1.14.13.91)
- O2 + Sarpagan-17-ol + Reduced flavin <=> H2O + Sarpagine + Flavin (rxn42107, EC 1.14.14.136)